MNXR176534: RXN-12952.c

Reaction: 2,4-dihydroxyquinoline = 4-hydroxy-2(1H)-quinolone
Not balanced or not checked.

The same reaction in each source database:
- ModelSEED rxn23268 (RXN-12952.c): 2 H+ + 4-Hydroxy-2-quinolone = 2,4-dihydroxyquinoline
